Pathway figure: Babao Dan attenuates hepatic fibrosis by inhibiting hepatic stellate cells activation and proliferation via TLR4 signaling pathway
Paper: Babao Dan attenuates hepatic fibrosis by inhibiting hepatic stellate cells activation and proliferation via TLR4 signaling pathway. Lei Liang, et al. Oncotarget. 2016 Dec 13;7(50):82554-82566. PMC5347713, F7
Automatic matches of the figure's words to Homo sapiens gene names (unchecked): TIRAP, MYD88, TRAF6, CCND1, TLR4

Caption: BBD inhibits upstream signal TLR4 expression, and via MyD88 dependent pathway in LPS-induced HSCs. In addition, BBD-serum can down-regulated the expression of α-SMA and inflammatory cytokines throughTLR4/NF-κB pathway. At the same time, BBD can inhibit HSCs proliferation via TLR4/ERK pathway. The element was obtained from Servier Medical Art (http://www.servier.com/servier-medical-art) and the figure was designed and drew by Lei Liang.
